Thermodynamics of the reactions of lactate-malate transhydrogenase (EC 1.1.99.7), NIST TECRDB

(S)-lactate(aq) + oxaloacetate(aq) = (S)-malate(aq) + pyruvate(aq)
  Allen S.H.G.; J. Biol. Chem.; 241 5266 (1966). Method: enzymatic assay and spectrophotometry. Buffer: Tris + HCl.
  - K' 1.8, T 303.15 K, pH 7.5, rating B
(S)-lactate(aq) + oxaloacetate(aq) = (S)-malate(aq) + pyruvate(aq)
  Dolin M.I.; J. Biol. Chem.; 244 5273 (1969). Method: enzymatic assay and spectrophotometry. Buffer: Tris (0.1 mol dm-3) + HCl.
  - K' 4.3, T 297.15 K, pH 7.8, rating B